(5E)-tetradecenoyl-CoA (cpd37322) in ModelSEED biochemistry

formula C35H56N7O17P3S, charge -4; SMILES CCCCCCCC/C=C/CCCC(=O)SCCNC(=O)CCNC(=O)[C@H](O)C(C)(C)COP(=O)([O-])OP(=O)([O-])OC[C@H]1O[C@@H](n2cnc3c(N)ncnc32)[C@H](O)[C@@H]1OP(=O)([O-])[O-]; InChIKey MRVDZOHJMLTLHJ-MCZZQJTKSA-J

Synonyms: trans-5-tetradecenoyl-CoA(4-)

ChEBI 131943

Consumed in:
- H+ + (5E)-tetradecenoyl-CoA + oxidized [electron-transfer flavoprotein] <=> Reduced electron-transferring flavoprotein + (2E,5E)-tetradecadienoyl-CoA (rxn52841)
- Carnitine + (5E)-tetradecenoyl-CoA <=> CoA + (5E)-tetradecenoyl-(R)-carnitine (rxn52842)